Reaction: diphosphate (MNXM11) + 5'-Phospho-[mRNA] (MNXM12290) + 3 H(+) (MNXM1) = 5'-Triphospho-[mRNA] (MNXM726825) + H2O (WATER)
Mass and charge balanced.
Compounds:
- diphosphate (MNXM11; chebi:33019), HO7P2, charge -3, SMILES [H]OP(=O)([O-])OP(=O)([O-])[O-]
- 5'-Phospho-[mRNA] (MNXM12290; keggC:C20863), C15H26O19P3*3, charge 0, SMILES [*][C@@H]1O[C@H](COP(=O)(O)O[C@H]2[C@@H](O)[C@H]([*])O[C@@H]2COP(=O)(O)O[C@H]2[C@@H](O)[C@H]([*])O[C@@H]2COP(=O)(O)O)[C@@H](O)[C@H]1O
- H(+) (MNXM1; mnx:PROTON), H, charge 1, SMILES [H+]
- 5'-Triphospho-[mRNA] (MNXM726825; keggC:C20864), C15H28O25P5*3, charge 0, SMILES [*][C@@H]1O[C@H](COP(=O)(O)O[C@H]2[C@@H](O)[C@H]([*])O[C@@H]2COP(=O)(O)O[C@H]2[C@@H](O)[C@H]([*])O[C@@H]2COP(=O)(O)OP(=O)(O)OP(=O)(O)O)[C@@H](O)[C@H]1O
- H2O (WATER; mnx:WATER), H2O, charge 0, SMILES [H]O[H]

The same reaction in each source database:
- KEGG: 5'-Triphospho-[mRNA] + H2O <=> 5'-Phospho-[mRNA] + Diphosphate

Names: 5'-triphospho-[mRNA] diphosphatase
EC numbers: 3.6.1.-
Source identifiers: KEGG R10816
MetaNetX MNXR150921
